L-gamma-glutamyl-L-propargylglycine (cpd38419) in ModelSEED biochemistry

formula C10H13N2O5, charge -1; SMILES C#CC[C@H](NC(=O)CC[C@H]([NH3+])C(=O)[O-])C(=O)[O-]; InChIKey ZQMGEQGKFKWRLU-BQBZGAKWSA-M

ChEBI 143286

Formed in:
- ATP + L-Glutamate + L-propargylglycine <=> ADP + Phosphate + H+ + L-gamma-glutamyl-L-propargylglycine (rxn54755)
Consumed in:
- O2 + 2-Oxoglutarate + L-gamma-glutamyl-L-propargylglycine => CO2 + Succinate + L-gamma-glutamyl-(3R)-L-beta-ethynylserine (rxn54756)